Pathway figure: Proposed metabolic pathway for MTBE in humans and rats
Paper: Systematic evaluation of the evidence base on methyl tert-butyl ether supporting a lack of concern for carcinogenic hazard in humans based on animal cancer studies and mechanistic data. S.J. Borghoff, et al. Curr Res Toxicol. 2025;8(NA). PMC11903976, F3

Caption: Proposed metabolic pathway for MTBE in humans and rats. (Sources include Health Canada, 2006, McGregor, 2006, Bogen and Heilman, 2015, Bus et al., 2022, ATSDR, 2023)
